EC 5.4.2.8: phosphomannomutase (BRENDA) (part 1 of 3)
Reaction: alpha-D-glucose 1-phosphate = D-glucose 6-phosphate
Class: Isomerases > Intramolecular transferases > Phosphotransferases (phosphomutases)
Synonyms: Phosphohexomutase, PGM2, Phosphomutase, mannose, Phosphomannose mutase, PMM, EC 2.7.5.7, ORF17, PMMH-22, phosphomannomutase/phosphoglucomutase, PMM/PGM, PMM2, ManB, PGM/PMM, SP-2, PMM1, IMP-sensitive glucose-1,6-bisphosphatase, phosphomannomutase 1, phosphomannomutase, alpha-phosphomannomutase1, PMM-A1, PMM-D1, PMM-B2, PMM-A2, PMM-D2, PMM-1, PMM-B1, PMM-2, phosphomannomutase 2, phosphoglucomutase/phosphomannomutase, PgmG, SSO0207, alpha-D-phosphohexomutase, phosphomannomutase2
BRENDA pathways: UDP-GlcNAc biosynthesis; d-mannose degradation; degradation of hexoses; glycogen biosynthesis; glycogen metabolism; purine metabolism
KEGG pathways: Amino sugar and nucleotide sugar metabolism; Biosynthesis of secondary metabolites; Fructose and mannose metabolism; Galactose metabolism; Glycolysis / Gluconeogenesis; Microbial metabolism in diverse environments; Pentose phosphate pathway; Starch and sucrose metabolism; Streptomycin biosynthesis
MetaCyc pathways: 2-deoxy-alpha-D-ribose 1-phosphate degradation; CDP-6-deoxy-D-gulose biosynthesis; CMP-legionaminate biosynthesis I; D-galactose degradation I (Leloir pathway); GDP-alpha-D-glucose biosynthesis; GDP-mannose biosynthesis; UDP-N-acetyl-D-galactosamine biosynthesis II; UDP-N-acetyl-D-glucosamine biosynthesis I; UDP-N-acetyl-D-glucosamine biosynthesis II; UDP-alpha-D-glucose biosynthesis; beta-(1,4)-mannan degradation; beta-1,4-D-mannosyl-N-acetyl-D-glucosamine degradation; chitin biosynthesis; chitin derivatives degradation; dTDP-beta-L-rhamnose biosynthesis; glucose and glucose-1-phosphate degradation; glucosylglycerol biosynthesis; glycogen biosynthesis I (from ADP-D-Glucose); glycogen biosynthesis III (from alpha-maltose 1-phosphate); glycogen degradation I; glycogen degradation II; peptidoglycan recycling I; starch biosynthesis; starch degradation III; starch degradation V; streptomycin biosynthesis; sucrose biosynthesis II; sucrose degradation II (sucrose synthase); sucrose degradation IV (sucrose phosphorylase); trehalose degradation V

Protein in Pseudomonas aeruginosa: wild-type strains and alginate-producing strains [Padgett 1986, Sa-Correia 1987]; studied in [Goldberg 1993, Zielinski 1991, Regni 2000, Naught 2001, Liu 2004, Regni 2006a, Regni 2006b, Lee 2014]; algC (P26276) [Naught 2003, Regni 2002, Schramm 2008, Xu 2017]
Reaction and mechanism in Pseudomonas aeruginosa: alpha-D-glucose 1-phosphate = D-glucose 6-phosphate (acid-base catalysis mechanism, key role for conformational change in its multistep reaction, which requires a dramatic 180 degree reorientation of the intermediate within the active site. Modeling shows that increased enzyme flexibility facilitates the reorientation of the reaction intermediate, coupling changes in structural dynamics with the unique catalytic mechanism of this enzyme) [Lee 2014]
Natural substrates and products in Pseudomonas aeruginosa: D-mannose 6-phosphate -> D-mannose 1-phosphate (the enzyme is required for synthesis of lipopolysaccharide O side chains) [Goldberg 1993]; alpha-D-mannose 1-phosphate <=> alpha-D-mannose 6-phosphate (second step of the alginate biosynthetic pathway) [Regni 2000]; alpha-D-mannose 1-phosphate <=> alpha-D-mannose 6-phosphate [Naught 2001]; alpha-D-glucose 1-phosphate <=> alpha-D-glucose 6-phosphate [Naught 2003]; alpha-D-mannose 1-phosphate <=> alpha-D-mannose 6-phosphate (PMM/PGM catalyzes the second step in alginate biosynthesis) [Regni 2002]; bifunctional enzyme with phosphoglucomutase, EC 5.4.2.2, and phosphomannomutase activities [Lee 2014]; alpha-D-glucose 1-phosphate <=> D-glucose 6-phosphate [Xu 2017]; alpha-D-mannose 1-phosphate <=> D-mannose 6-phosphate [Xu 2017]
Substrates and products in Pseudomonas aeruginosa: D-Mannose 1-phosphate -> D-Mannose 6-phosphate (r) [Padgett 1986]; D-Mannose 1-phosphate -> D-Mannose 6-phosphate (more slowly in the reverse direction) [Padgett 1986]; Glucose 1-phosphate -> Glucose 6-phosphate [Padgett 1986]; D-Mannose 1-phosphate -> D-Mannose 6-phosphate [Sa-Correia 1987, Goldberg 1993, Zielinski 1991]; alpha-D-glucose 1-phosphate <=> alpha-D-glucose 6-phosphate [Regni 2000, Naught 2001, Regni 2002]; alpha-D-mannose 1-phosphate <=> alpha-D-mannose 6-phosphate [Regni 2000, Naught 2003, Regni 2002]; alpha-D-mannose-1-phosphate <=> D-mannose-6-phosphate [Liu 2004]; D-glucose-1-phosphate <=> D-glucose-6-phosphate [Liu 2004]; alpha-D-glucose 1-phosphate -> alpha-D-glucose 6-phosphate [Regni 2006b, Schramm 2008]; alpha-D-mannose 1-phosphate -> alpha-D-mannose 6-phosphate [Schramm 2008]
Metals and ions in Pseudomonas aeruginosa: Mg2+ (required for activity) [Regni 2002]; Mg2+ [Liu 2004]; Mg2+ (required) [Xu 2017]
Activators (+) in Pseudomonas aeruginosa: alpha-D-glucose 1,6-diphosphate (required) [Padgett 1986]; alpha-D-glucose 1,6-diphosphate (Km: 0.15 mM) [Padgett 1986]; D-Glucose 1,6-bisphosphate [Naught 2001]
Inhibitors (-) in Pseudomonas aeruginosa: mannose 1-phosphate (above 0.15 mM) [Padgett 1986]; glucose 1-phosphate (substrate inhibition of reverse reaction) [Naught 2001]; Disperse Blue 56 (kinetic studies indicate that it is a parabolic, noncompetitive inhibitor. Reduction of the inhibition in the presence of 0.01% Triton X-100) [Liu 2004]; not inhibitory: 1,5-diamino-4,8-dihydroxyanthraquinone [Liu 2004]; alpha-D-Glucose 1,6-bisphosphate [Xu 2017]; alpha-D-glucose 1-phosphate [Xu 2017]; D-xylose 1-phosphate [Xu 2017]
KM in Pseudomonas aeruginosa: 0.06 mM for mannose 1-phosphate [Padgett 1986]; 0.0013 mM for glucose 1-phosphate (H308N/H329N double mutant) [Naught 2003]; 0.0013 mM for glucose 1-phosphate (S108A mutant) [Naught 2003]; 0.0024 mM for glucose 1-phosphate (S108A/H308N double mutant) [Naught 2003]; 0.0027 mM for glucose 1-phosphate (K118L/H109Q double mutant) [Naught 2003]; 0.0028 mM for glucose 1-phosphate (R20A mutant) [Naught 2003]; 0.0034 mM for glucose 1-phosphate (S108D mutant) [Naught 2003]; 0.008 mM for glucose 1-phosphate (H109Q mutant) [Naught 2003]; 0.008 mM for glucose 1-phosphate (K118L mutant) [Naught 2003]; 0.009 mM for glucose 1-phosphate (R247A mutant) [Naught 2003]; 0.01 mM for glucose 1-phosphate (H308N mutant) [Naught 2003]; 0.01 mM for glucose 1-phosphate (S108V mutant) [Naught 2003]; 0.012 mM for glucose 1-phosphate [Naught 2003]; 0.016 mM for glucose 1-phosphate (H329N mutant) [Naught 2003]; 0.0272 mM for alpha-D-glucose 1-phosphate (wild type enzyme, at 25°C in 50 mM MOPS (pH 7.4) with 1 mM dithiothreitol, 1.5 mM MgSO4) [Schramm 2008]; 0.0354 mM for alpha-D-glucose 1-phosphate (mutant enzyme P368A, at 25°C in 50 mM MOPS (pH 7.4) with 1 mM dithiothreitol, 1.5 mM MgSO4) [Schramm 2008]; 0.0366 mM for alpha-D-glucose 1-phosphate (mutant enzyme S369A, at 25°C in 50 mM MOPS (pH 7.4) with 1 mM dithiothreitol, 1.5 mM MgSO4) [Schramm 2008]; 0.0489 mM for alpha-D-glucose 1-phosphate (mutant enzyme P368G, at 25°C in 50 mM MOPS (pH 7.4) with 1 mM dithiothreitol, 1.5 mM MgSO4) [Schramm 2008]; 0.0491 mM for alpha-D-glucose 1-phosphate (mutant enzyme R262A, at 25°C in 50 mM MOPS (pH 7.4) with 1 mM dithiothreitol, 1.5 mM MgSO4) [Schramm 2008]; 0.0493 mM for alpha-D-glucose 1-phosphate (mutant enzyme Y17A, at 25°C in 50 mM MOPS (pH 7.4) with 1 mM dithiothreitol, 1.5 mM MgSO4) [Schramm 2008]; 0.0518 mM for alpha-D-glucose 1-phosphate (mutant enzyme E325A, at 25°C in 50 mM MOPS (pH 7.4) with 1 mM dithiothreitol, 1.5 mM MgSO4) [Schramm 2008]; 0.0667 mM for alpha-D-glucose 1-phosphate (mutant enzyme R262A/P368G, at 25°C in 50 mM MOPS (pH 7.4) with 1 mM dithiothreitol, 1.5 mM MgSO4) [Schramm 2008]
kcat in Pseudomonas aeruginosa: 0.012 s-1 for alpha-D-glucose 1-phosphate (mutant enzyme E325A, at 25°C in 50 mM MOPS (pH 7.4) with 1 mM dithiothreitol, 1.5 mM MgSO4) [Schramm 2008]; 0.05 s-1 for alpha-D-glucose 1-phosphate (mutant enzyme Y17A, at 25°C in 50 mM MOPS (pH 7.4) with 1 mM dithiothreitol, 1.5 mM MgSO4) [Schramm 2008]; 0.48 s-1 for alpha-D-glucose 1-phosphate (mutant enzyme R262A/P368G, at 25°C in 50 mM MOPS (pH 7.4) with 1 mM dithiothreitol, 1.5 mM MgSO4) [Schramm 2008]; 0.87 s-1 for alpha-D-glucose 1-phosphate (mutant enzyme R262A, at 25°C in 50 mM MOPS (pH 7.4) with 1 mM dithiothreitol, 1.5 mM MgSO4) [Schramm 2008]; 1.02 s-1 for alpha-D-glucose 1-phosphate (mutant enzyme P368A, at 25°C in 50 mM MOPS (pH 7.4) with 1 mM dithiothreitol, 1.5 mM MgSO4) [Schramm 2008]; 1.23 s-1 for alpha-D-glucose 1-phosphate (mutant enzyme P368G, at 25°C in 50 mM MOPS (pH 7.4) with 1 mM dithiothreitol, 1.5 mM MgSO4) [Schramm 2008]; 2.17 s-1 for alpha-D-glucose 1-phosphate (mutant enzyme S369A, at 25°C in 50 mM MOPS (pH 7.4) with 1 mM dithiothreitol, 1.5 mM MgSO4) [Schramm 2008]; 7.83 s-1 for alpha-D-glucose 1-phosphate (wild type enzyme, at 25°C in 50 mM MOPS (pH 7.4) with 1 mM dithiothreitol, 1.5 mM MgSO4) [Schramm 2008]
Function in Pseudomonas aeruginosa: analysis of conformational flexibility of different forms of phosphoglucomutase/phosphomannomutase in solution, including its active, phosphorylated state and the unphosphorylated state that occurs transiently during the catalytic cycle, by hydrogen-deuterium exchange by mass spectrometry and small angle x-ray scattering. Both ligand binding and phosphorylation of the catalytic phosphoserine affect the overall flexibility of the enzyme in solution [Lee 2014]; physiological function (the enzyme catalyzes an intramolecular phosphoryl transfer across its phosphosugar substrates, which are precursors in the synthesis of exoproducts involved in bacterial virulence) [Lee 2014]
Localisation in Pseudomonas aeruginosa: cytoplasm [Padgett 1986]
Post-translational modification in Pseudomonas aeruginosa: phosphoprotein (mutation of serine 108 where phosphorylation occurs results in phosphorylation of a different residue, so that activity is reduced only 20fold from that of wild-type) [Naught 2001]; phosphoprotein (active form of PMM/PGM is phosphorylated at Ser108) [Regni 2002]; phosphoprotein (phosphorylation of conserved catalytic active site residue Ser108 has broad effects on residues in multiple domains. Dephosphorylation of the enzyme may play two critical functional roles: a direct role in the chemical step of phosphoryl transfer and secondly through propagation of structural flexibility. Dephosphorylation has minimal effects on crystal structure of the enzyme) [Lee 2014]; phosphoprotein (the enzyme requires conserved phosphoserine 108 for activity) [Xu 2017]
Variants in Pseudomonas aeruginosa: H109Q (6% of wild-type activity) [Naught 2003]; H308N (100% of wild-type activity) [Naught 2003]; H308N/H329N (5% of wild-type activity) [Naught 2003]; H329N (6% of wild-type activity) [Naught 2003]; K118L (4% of wild-type activity) [Naught 2003]; K118L/H109Q (5% of wild-type activity) [Naught 2003]; R20A (12% of wild-type activity) [Naught 2003]; R247A (9% of wild-type activity) [Naught 2003]; S108A (12% of wild-type activity) [Naught 2003]; S108A/H109Q (6% of wild-type activity) [Naught 2003]; S108A/H308N (3% of wild-type activity) [Naught 2003]; S108A/H329N (no activity) [Naught 2003]; S108D (7% of wild-type activity) [Naught 2003]; S108V (1% of wild-type activity) [Naught 2003]; S108 (crystal structure, 5% of wild-type activity) [Regni 2002]; S10V (5% of wild-type activity) [Regni 2002]; N110A no remarkable differences in Km and Vmax value compared to wild-type, but intermediate glucose-1,6-bisphosphate dissociates from mutant 25times more often than from wild-type [Regni 2006b]; R15A no remarkable differences in Km and Vmax value compared to wild-type, but intermediate glucose-1,6-bisphosphate dissociates from mutant 25times more often than from wild-type [Regni 2006b]; R20A no catalytic activity [Regni 2006b]; R241C 0.3% of wild-type acivity, with Km value similar to wild-type [Regni 2006b]; R247A no remarkable differences in Km and Vmax value compared to wild-type, modest increase in dissociation of intermediate glucose-1,6-bisphosphate from enzyme [Regni 2006b]; E325A (mutant shows 0.08% of wild type activity) [Schramm 2008]; P368A (mutant shows 10% of wild type activity) [Schramm 2008]; P368G (mutant shows 8.7% of wild type activity) [Schramm 2008]; R262A (mutant shows 6.1% of wild type activity) [Schramm 2008]; R262A/P368G (mutant shows 2.5% of wild type activity) [Schramm 2008]; S369A (mutant shows 20.5% of wild type activity) [Schramm 2008]; Y17A (mutant shows 0.35% of wild type activity) [Schramm 2008]; S108C (inactive) [Xu 2017]
Subunits in Pseudomonas aeruginosa: structure analysis of the active phosphoenzyme, the inactive dephosphoenzyme, and the phosphoenzyme in complex with the substrate analog xylose 1-phosphate, overview [Lee 2014]; x * 52000, SDS-PAGE [Xu 2017]
Molecular weight in Pseudomonas aeruginosa: 38000 Da (gel filtration) [Padgett 1986]
pH optimum in Pseudomonas aeruginosa: 9 (around, bicine-NaOH buffer) [Padgett 1986]
Crystal structure in Pseudomonas aeruginosa: 12-15 mg/ml PMM/PGM solution in 10 mM MOPS, crystals grow by hanging-drop vapor diffusion from 1.4 M sodium/potassium tartrate and 100 mM Na-HEPES, pH 7.5 from drops containing 0.002 ml protein and 0.002 ml of well buffer, crystals diffract to 1.75 A [Regni 2000]; crystal structure of the selenomethionine-substituted PMM/PGM at 2.2 A resolution, crystal structure of S108A mutant at 1.75 A resolution [Regni 2002]; in complex with inhibitor xylose 1-phosphate or slow substrate ribose 1-phosphate. Both ligands induce an interdomain rearrangement, using different enzyme-ligand interactions [Regni 2006a]; phospho- and dephospho-enzyme in complex with reaction intermediate glucose 1,6-bisphosphate at 1.9 and 2.0 A [Regni 2006b]; mutant enzyme P368G, hanging drop vapour diffusion method [Schramm 2008]; purified recombinant detagged enzyme, hanging drop vapor diffusion and microseeding techniques, 1.3 to 1.4 M sodium/potassium tartrate and 100 mM HEPES, pH 7.5, X-ray diffraction structure determination and analysis at 1.8 A resolution, modeling [Lee 2014]
Cloning in Pseudomonas aeruginosa: nucleotide sequence of wild-type and mutant algC genes as well as the transcription and translational initiation sites of the wild-type gene [Zielinski 1991]; overexpression in Escherichia coli [Naught 2001]; expression in Escherichia coli [Naught 2003, Liu 2004]; expressed in Escherichia coli [Schramm 2008]; expression of N-terminally His-tagged enzyme in Escherichia coli strain BL21(DE3) [Lee 2014]
Purification in Pseudomonas aeruginosa: partial, alginate-producing strain V388 [Padgett 1986]; recombinant PMM/PGM [Regni 2000]; recombinant PGM [Naught 2003]; recombinant His-tagged enzyme from Escherichia coli strain BL21(DE3), removal of the His-tag, purification by nickel affinity chromatography and dialysis [Lee 2014]
Names used in Pseudomonas aeruginosa: PMM/PGM [Regni 2000, Naught 2001, Naught 2003, Regni 2002, Lee 2014, Xu 2017]; phosphomannomutase/phosphoglucomutase [Naught 2003, Schramm 2008, Lee 2014, Xu 2017]; PMM/PGM (bifunctinal enzyme) [Liu 2004]; PMM/PGM (bifunctional enzyme) [Schramm 2008]; alpha-D-phosphohexomutase [Xu 2017]; Phosphohexomutase [Xu 2017]
Organism in Pseudomonas aeruginosa: bifunctional phosphomannomutase/phosphoglucomutase [Regni 2006a, Regni 2006b]
KM (mM) in Pseudomonas aeruginosa: 0.0127 alpha-D-glucose 1-phosphate mutant RN110A [Regni 2006b]; 0.0132 alpha-D-glucose 1-phosphate mutant R15A [Regni 2006b]; 0.0195 alpha-D-glucose 1-phosphate mutant R247A [Regni 2006b]; 0.0273 alpha-D-glucose 1-phosphate wild-type [Regni 2006b]; 0.0279 alpha-D-glucose 1-phosphate mutant R421C [Regni 2006b]

Protein in Homo sapiens: studied in [Jaeken 1996, Hansen 1997, Pirard 1999, Menniti 2005, Kedzierski 2006, Higashidani 2009]; human liver enzyme and recombinant PMM1 from individuals with carbohydrate-deficient glycoprotein syndrome type I [Pirard 1997]; PMM2 (O15305), PMM1 (Q92871) (PMM2 (O15305): isoform alpha-PMM2; PMM1 (Q92871): isoform alpha-PMM1) [Silvaggi 2006]; PMM2 (O15305) [Vega 2011, Ji 2018, Andreotti 2014, Andreotti 2015]; PMM1 (Q92871) [Chu 2011]; PMM2 (O15305), PMM1 (Q92871) [Citro 2017]
Natural substrates and products in Homo sapiens: D-mannose 6-phosphate -> D-mannose 1-phosphate (first enzyme of the N-glycosylation pathway) [Jaeken 1996]; D-mannose 6-phosphate -> D-mannose 1-phosphate (conversion to mannose 1-phosphate, which is a substrate for the synthesis of GDPmannose. This nucleotide sugar is then used in the synthesis of dolichol-phosphate-mannose, which is essential for N-linked glycosylation and thus the secretion of several glycoproteins as well as for the synthesis of glycosyl-phosphatidyl-inositol anchored proteins) [Hansen 1997]; alpha-D-mannose 1-phosphate <=> alpha-D-mannose 6-phosphate [Pirard 1999]; alpha-D-mannose 1-phosphate <=> D-mannose 6-phosphate [Higashidani 2009]
Substrates and products in Homo sapiens: D-Mannose 1-phosphate -> D-Mannose 6-phosphate [Jaeken 1996, Hansen 1997, Pirard 1997, Silvaggi 2006]; alpha-D-glucose 1-phosphate -> D-glucose 6-phosphate [Pirard 1997, Pirard 1999, Andreotti 2015, Citro 2017]; alpha-D-glucose 1-phosphate <=> alpha-D-glucose 6-phosphate [Pirard 1999, Andreotti 2014]; alpha-D-mannose 1-phosphate <=> alpha-D-mannose 6-phosphate (20fold higher activity than with alpha-D-glucose 1-phosphate) [Pirard 1999]; D-mannose-1-phosphate <=> mannose-6-phosphate [Menniti 2005]; D-glucose 1-phosphate -> D-glucose 6-phosphate [Silvaggi 2006]; D-glucose-1-phosphate -> D-glucose-6-phosphate [Silvaggi 2006]; alpha-D-mannose 1-phosphate -> alpha-D-mannose 6-phosphate [Vega 2011, Ji 2018]; alpha-D-mannose 1-phosphate <=> alpha-D-mannose 6-phosphate (the interconversion occurs via a mannose-1,6-(bis) phosphate intermediate) [Chu 2011]; alpha-D-glucose 1-phosphate -> alpha-D-glucose 6-phosphate [Ji 2018]; alpha-D-mannose 1-phosphate <=> alpha-D-mannose 6-phosphate [Andreotti 2014]; alpha-D-mannose 1-phosphate -> D-mannose 6-phosphate [Andreotti 2015, Citro 2017]; D-glucose 1,6-bisphosphate and D-mannose 1,6-bisphosphate can be hydrolyzed by isoform PMM1 [Citro 2017]
Activators (+) in Homo sapiens: alpha-D-glucose 1,6-diphosphate (or alpha-D-mannose 1,6-diphosphate required) [Pirard 1997]; alpha-D-Mannose 1,6-diphosphate (or alpha-D-glucose 1,6-diphosphate required) [Pirard 1997]; D-Glucose 1,6-bisphosphate (PMM2 requires a hexose bisphosphate for activity, as potent as mannose 1,6-bisphosphate in activation) [Pirard 1999]; D-Mannose 1,6-bisphosphate (PMM2 requires a hexose bisphosphate for activity, as potent as glucose 1,6-bisphosphate in activation, half-maximal activation in the presence of 0.01 mM and 0.1 mM at 0.0005 mM and 0.001 mM mannose 1,6-bisphosphate, respectively) [Pirard 1999]; Insulin (incubation with insulin for 45min led to a more than twofold activation of the enzyme) [Menniti 2005]; alpha-D-Glucose 1,6-bisphosphate [Andreotti 2014]; alpha-D-mannose 1,6-bisphosphate [Andreotti 2014]; D-Glucose 1,6-bisphosphate [Andreotti 2015, Citro 2017]; D-Mannose 1,6-bisphosphate [Citro 2017]; inosine monophosphate (the phosphatase activity of isoform PMM1 is enhanced by inosine monophosphate) [Citro 2017]
Inhibitors (-) in Homo sapiens: fructose 1-phosphate [Jaeken 1996]; vanadate (0.05 mM, 50% inhibition) [Pirard 1999]; serum- and glucocorticoid-regulated kinase (Sgk1 decreases the enzymatic activity of PMM2 in the basal state and upon insulin stimulation in intact COS-7 cells) [Menniti 2005]; clodronate (specific inhibitor; specific inhibitor) [Citro 2017]; inosine monophosphate (inhibits competitively the mutase activity of isoform PMM1) [Citro 2017]; not inhibited by neridronate; not inhibited by neridronate [Citro 2017]
KM in Homo sapiens: 0.0032 mM for mannose 1-phosphate (recombinant enzyme PMM1) [Pirard 1997]; 0.006 mM for alpha-D-glucose 1-phosphate (recombinant enzyme PMM1) [Pirard 1997]; 0.012 mM for alpha-D-glucose 1-phosphate [Pirard 1999]; 0.018 mM for D-mannose 1-phosphate [Pirard 1999]; 0.0075 mM for D-glucose 1-phosphate (isoform alpha-PMM1, pH 6.5, 25°C) [Silvaggi 2006]; 0.0135 mM for D-glucose-1-phosphate (isoform alpha-PMM2, pH 6.5, 25°C) [Silvaggi 2006]; 0.016 mM for D-mannose-1-phosphate (isoform alpha-PMM2, pH 6.5, 25°C) [Silvaggi 2006]; 0.054 mM for D-mannose 1-phosphate (isoform alpha-PMM1, pH 6.5, 25°C) [Silvaggi 2006]; 0.0065 mM for alpha-D-mannose 1-phosphate (isoform PMM1, at pH 7.5 and 32°C) [Citro 2017]; 0.0073 mM for alpha-D-glucose 1-phosphate (isoform PMM1, at pH 7.5 and 32°C) [Citro 2017]; 0.0082 mM for alpha-D-glucose 1-phosphate (isoform PMM2, at pH 7.5 and 32°C) [Citro 2017]; 0.0237 mM for alpha-D-mannose 1-phosphate (isoform PMM2, at pH 7.5 and 32°C) [Citro 2017]
kcat in Homo sapiens: 1.72 s-1 for D-glucose-1-phosphate (isoform alpha-PMM2, pH 6.5, 25°C) [Silvaggi 2006]; 2.85 s-1 for D-glucose 1-phosphate (isoform alpha-PMM1, pH 6.5, 25°C) [Silvaggi 2006]; 3.9 s-1 for D-mannose-1-phosphate (isoform alpha-PMM2, pH 6.5, 25°C) [Silvaggi 2006]; 4.4 s-1 for D-mannose 1-phosphate (isoform alpha-PMM1, pH 6.5, 25°C) [Silvaggi 2006]
Specific activity in Homo sapiens: 49 µmol/min/mg [Pirard 1999]
Function in Homo sapiens: metabolism (alpha-phosphomannomutase1 is required for GDP-mannose and dolichol-phosphate-mannose biosynthesis) [Chu 2011]
Localisation in Homo sapiens: cytoplasm (expression in COS-7 cells) [Menniti 2005]
Source tissue in Homo sapiens: liver [Pirard 1997]; fibroblast [Higashidani 2009, Vega 2011, Andreotti 2015]
Variants in Homo sapiens: expression in Leishmania mexicana does not restore virulence of an enzyme deletion mutant [Kedzierski 2006]; C241S (the mutant shows 60% residual activity the mutation is associated with phosphomannomutase 2 deficiency) [Vega 2011]; D209G (inactive, the mutation is associated with phosphomannomutase 2 deficiency) [Vega 2011]; D65Y (the mutant shows 20% residual activity the mutation is associated with phosphomannomutase 2 deficiency) [Vega 2011]; E197A (the mutant has wild type activity) [Vega 2011]; F157S (inactive, the mutation is associated with phosphomannomutase 2 deficiency) [Vega 2011]; F207S (inactive, the mutation is associated with phosphomannomutase 2 deficiency) [Vega 2011]; L32R (the mutant shows 45% residual activity the mutation is associated with phosphomannomutase 2 deficiency) [Vega 2011]; P113L (the mutant shows 43% residual activity, the mutation is associated with phosphomannomutase 2 deficiency) [Vega 2011]; P184T (inactive, the mutation is associated with phosphomannomutase 2 deficiency) [Vega 2011]; R123Q (inactive, the mutation is associated with phosphomannomutase 2 deficiency) [Vega 2011]; R141H (inactive, the mutation is associated with phosphomannomutase 2 deficiency) [Vega 2011]; T118S (the mutant shows 1% residual activity the mutation is associated with phosphomannomutase 2 deficiency) [Vega 2011]; T237M (the mutant shows 48% residual activity the mutation is associated with phosphomannomutase 2 deficiency) [Vega 2011]; V44A (the mutant shows 16% residual activity the mutation is associated with phosphomannomutase 2 deficiency) [Vega 2011]; F119L (monomeric mutant) [Andreotti 2014]; R141H (the mutation lowers activity to approximately one hundredth of that of wild type enzyme) [Andreotti 2014]; F119L (the mutant shows reduced activity compared to the wild type enzyme) [Andreotti 2015]; R141H (inactive) [Andreotti 2015]; R141H/F119L (the stability-impaired mutant has wild type activity) [Andreotti 2015]
Subunits in Homo sapiens: dimer (2 * 30000, SDS-PAGE) [Pirard 1997]; x * 31100, SDS-PAGE [Kedzierski 2006]; homodimer [Andreotti 2014]; x * 27950, electrospray ionization mass spectrometry [Andreotti 2015]
Molecular weight in Homo sapiens: 29000 Da (immunoprecipitation using 9e10 antibody) [Hansen 1997]; 30000 Da (2 * 30000, SDS-PAGE) [Pirard 1997]; 31100 Da (x * 31100, SDS-PAGE) [Kedzierski 2006]
pH optimum in Homo sapiens: 6.5 [Pirard 1997, Pirard 1999]
pH range in Homo sapiens: 7.1 (80% of maximal activity) [Pirard 1999]
Thermal stability in Homo sapiens: 43 °C (melting temperature of isoform PMM1) [Citro 2017]
Crystal structure in Homo sapiens: isoform alpha-PMM1 in the open conformation, with and without bound substrate alpha-D-mannose 1-phosphate. Protein consists of two domains, the cap and the core. Substrate phosphate group is at a positively charged site of the cap domain, suggesting that substrate binds first to the cap and then is swept into the active site, thereby facilitating its closure over the core domain [Silvaggi 2006]
Cloning in Homo sapiens: expression in a temperature-sensitive mutant sec53 yeast strain, expression in BHK cells [Hansen 1997]; expression in Escherichia coli [Pirard 1999]; expression in Leishmania mexicana does not restore virulence of an enzyme deletion mutant [Kedzierski 2006]; expressed in Escherichia coli BL21 cells [Vega 2011]; expressed in Escherichia coli BL21(DE3) cells [Andreotti 2014, Andreotti 2015, Citro 2017]
Purification in Homo sapiens: recombinant PMM2, polyethylene glycol, DEAE-Sepharose, Q-Sepharose [Pirard 1999]; DEAE-Sepharose column chromatography and Superdex 75 gel filtration [Andreotti 2014]
Application in Homo sapiens: medicine (analysis of clinically important mutations involved in congential disorder of glycosylation type 1a) [Silvaggi 2006]
Names used in Homo sapiens: PMM2 [Pirard 1999, Menniti 2005, Ji 2018, Andreotti 2014, Andreotti 2015, Citro 2017]; phosphomannomutase [Higashidani 2009]; PMM [Higashidani 2009]; phosphomannomutase 2 [Vega 2011, Andreotti 2015, Citro 2017]; PMM-2 [Vega 2011]; alpha-phosphomannomutase1 [Chu 2011]; phosphomannomutase2 [Andreotti 2014]; phosphomannomutase 1 [Citro 2017]; PMM1 [Citro 2017]

References:
[Jaeken 1996] Jaeken, J.; Pirard, M.; Adamowicz, M.; Pronicka, E.; van Schaftingen, E. Inhibition of phosphomannose isomerase by fructose 1-phosphate: an explanation for defective N-glycosylation in hereditary fructose intolerance (1996), Pediatr. Res., 40, 764-766.
[Padgett 1986] Padgett, P.J.; Phibbs, P.V. Phosphomannomutase activity in wild-type and alginate-producing strains of Pseudomonas aeruginosa (1986), Curr. Microbiol., 14, 187-192.
[Sa-Correia 1987] Sa-Correia, I.; Darzins, A.; Wang, S.K.; Berry, A.; Chakrabarty, A.M. Alginate biosynthetic enzymes in mucoid and nonmucoid Pseudomonas aeruginosa: overproduction of phosphomannose isomerase, phosphomannomutase, and GDP-mannose pyrophosphorylase by overexpression of the phosphomannose isomerase (pmi) gene (1987), J. Bacteriol., 169, 3224-3231.
[Hansen 1997] Hansen, S.H.; Frank, S.R.; Casanova, J.E. Cloning and characterization of human phosphomannomutase, a mammalian homologue of yeast SEC53 (1997), Glycobiology, 7, 829-834.
[Goldberg 1993] Goldberg, J.B.; Hatano, K.; Pier, G.B. Synthesis of lipopolysaccharide O side chains by Pseudomonas aeruginosa PAO1 requires the enzyme phosphomannomutase (1993), J. Bacteriol., 175, 1605-1611.
[Pirard 1997] Pirard, M.; Collet, J.F.; Matthijs, G.; van Schaftingen, E. Comparison of PMM1 with the phosphomannomutases expressed in rat liver and in human cells (1997), FEBS Lett., 411, 251-254.
[Zielinski 1991] Zielinski, N.A.; Chakrabarty, A.M.; Berry, A. Characterization and regulation of the Pseudomonas aeruginosa algC gene encoding phosphomannomutase (1991), J. Biol. Chem., 266, 9754-9763.
[Regni 2000] Regni, C.A.; Tipton, P.A.; Beamer, L.J. Crystallization and initial crystallographic analysis of phosphomannomutase/phosphoglucomutase from Pseudomonas aeruginosa (2000), Acta Crystallogr. Sect. D, 56, 761-762.
[Naught 2001] Naught, L.E.; Tipton, P.A. Kinetic mechanism and pH dependence of the kinetic parameters of Pseudomonas aeruginosa phosphomannomutase/phosphoglucomutase (2001), Arch. Biochem. Biophys., 396, 111-118.
[Pirard 1999] Pirard, M.; Achouri, Y.; Collet, J.F.; Schollen, E.; Matthijs, G.; Van Schaftingen, E. Kinetic properties and tissular distribution of mammalian phosphomannomutase isozymes (1999), Biochem. J., 339, 201-207.
[Naught 2003] Naught, L.E.; Regni, C.; Beamer, L.J.; Tipton, P.A. Roles of active site residues in Pseudomonas aeruginosa phosphomannomutase/phosphoglucomutase (2003), Biochemistry, 42, 9946-9951.
[Regni 2002] Regni, C.; Tipton, P.A.; Beamer, L.J. Crystal Structure of PMM/PGM: An Enzyme in the Biosynthetic Pathway of P. aeruginosa Virulence Factors (2002), Structure, 10, 269-279.
[Menniti 2005] Menniti, M.; Iuliano, R.; Amato, R.; Boito, R.; Corea, M.; Le Pera, I.; Gulletta, E.; Fuiano, G.; Perrotti, N. Serum and glucocorticoid-regulated kinase Sgk1 inhibits insulin-dependent activation of phosphomannomutase 2 in transfected COS-7 cells (2005), Am. J. Physiol., 288, C148-155.
[Liu 2004] Liu, H.Y.; Wang, Z.; Regni, C.; Zou, X.; Tipton, P.A. Detailed kinetic studies of an aggregating inhibitor; inhibition of phosphomannomutase/phosphoglucomutase by disperse blue 56 (2004), Biochemistry, 43, 8662-8669.
[Regni 2006a] Regni, C.; Shackelford, G.S.; Beamer, L.J. Complexes of the enzyme phosphomannomutase/phosphoglucomutase with a slow substrate and an inhibitor (2006), Acta Crystallogr. Sect. F, F62, 722-726.
[Silvaggi 2006] Silvaggi, N.R.; Zhang, C.; Lu, Z.; Dai, J.; Dunaway-Mariano, D.; Allen, K.N. The X-ray crystal structures of human alpha-phosphomannomutase 1 reveal the structural basis of congenital disorder of glycosylation type 1a (2006), J. Biol. Chem., 281, 14918-14926.
[Regni 2006b] Regni, C.; Schramm, A.M.; Beamer, L.J. The reaction of phosphohexomutase from Pseudomonas aeruginosa: structural insights into a simple processive enzyme (2006), J. Biol. Chem., 281, 15564-15571.
[Kedzierski 2006] Kedzierski, L.; Malby, R.L.; Smith, B.J.; Perugini, M.A.; Hodder, A.N.; Ilg, T.; Colman, P.M.; Handman, E. Structure of Leishmania mexicana phosphomannomutase highlights similarities with human isoforms (2006), J. Mol. Biol., 363, 215-227.
[Schramm 2008] Schramm, A.M.; Mehra-Chaudhary, R.; Furdui, C.M.; Beamer, L.J. Backbone flexibility, conformational change, and catalysis in a phosphohexomutase from Pseudomonas aeruginosa (2008), Biochemistry, 47, 9154-9162.
[Higashidani 2009] Higashidani, A.; Bode, L.; Nishikawa, A.; Freeze, H.H. Exogenous mannose does not raise steady state mannose-6-phosphate pools of normal or N-glycosylation-deficient human fibroblasts (2009), Mol. Genet. Metab., 96, 268-272.
[Vega 2011] Vega, A.I.; Perez-Cerda, C.; Abia, D.; Gamez, A.; Briones, P.; Artuch, R.; Desviat, L.R.; Ugarte, M.; Perez, B. Expression analysis revealing destabilizing mutations in phosphomannomutase 2 deficiency (PMM2-CDG): Expression analysis of PMM2-CDG mutations (2011), J. Inherit. Metab. Dis., 34, 929-939.
[Chu 2011] Chu, H.Y.; Zheng, Q.C.; Li, X.; Zhao, Y.S.; Zhang, J.L.; Zhang, H.X. DFT investigation on the reaction mechanism catalyzed by alpha-phosphomannomutase1 in protonated/deprotonated states (2011), J. Mol. Model., 17, 577-585.
[Lee 2014] Lee, Y.; Villar, M.T.; Artigues, A.; Beamer, L.J. Promotion of enzyme flexibility by dephosphorylation and coupling to the catalytic mechanism of a phosphohexomutase (2014), J. Biol. Chem., 289, 4674-4682.
[Ji 2018] Ji, T.; Zhang, C.; Zheng, L.; Dunaway-Mariano, D.; Allen, K.N. Structural basis of the molecular switch between phosphatase and mutase functions of human phosphomannomutase 1 under ischemic conditions (2018), Biochemistry, 57, 3480-3492 .
[Andreotti 2014] Andreotti, G.; Cabeza de Vaca, I.; Poziello, A.; Monti, M.C.; Guallar, V.; Cubellis, M.V. Conformational response to ligand binding in phosphomannomutase2 insights into inborn glycosylation disorder (2014), J. Biol. Chem., 289, 34900-34910 .
[Andreotti 2015] Andreotti, G.; Monti, M.C.; Citro, V.; Cubellis, M.V. Heterodimerization of two pathological mutants enhances the activity of human phosphomannomutase2 (2015), PLoS ONE, 10, e0139882 .
[Citro 2017] Citro, V.; Cimmaruta, C.; Liguori, L.; Viscido, G.; Cubellis, M.V.; Andreotti, G. A mutant of phosphomannomutase1 retains full enzymatic activity, but is not activated by IMP Possible implications for the disease PMM2-CDG (2017), PLoS ONE, 12, e0189629 .
[Xu 2017] Xu, J.; Sarma, A.V.S.; Wei, Y.; Beamer, L.J.; Van Doren, S.R. Multiple ligand-bound states of a phosphohexomutase revealed by principal component analysis of NMR peak shifts (2017), Sci. Rep., 7, 5343 .